RHEA:12000: formate dehydrogenase (NADP(+))

Enzyme classification: EC 1.17.1.10, formate dehydrogenase (NADP(+))
Equation: formate + NADP(+) = CO2 + NADPH
Left side:
- formate: CHEBI:15740; formula CHO2, charge -1; SMILES O=C[O-]
- NADP(+) [NADP(3−)]: CHEBI:58349; formula C21H25N7O17P3, charge -3; SMILES NC(=O)c1ccc[n+]([C@@H]2O[C@H](COP(=O)([O-])OP(=O)([O-])OC[C@H]3O[C@@H](n4cnc5c(N)ncnc54)[C@H](OP(=O)([O-])[O-])[C@@H]3O)[C@@H](O)[C@H]2O)c1
Right side:
- CO2 [carbon dioxide]: CHEBI:16526; formula CO2, charge 0; SMILES O=C=O
- NADPH [NADPH(4−)]: CHEBI:57783; formula C21H26N7O17P3, charge -4; SMILES NC(=O)C1=CN([C@@H]2O[C@H](COP(=O)([O-])OP(=O)([O-])OC[C@H]3O[C@@H](n4cnc5c(N)ncnc54)[C@H](OP(=O)([O-])[O-])[C@@H]3O)[C@@H](O)[C@H]2O)C=CC1
Reaction SMILES (left to right): [H]C(=O)[O-].NC(=O)C1=CC=C[N+]([C@@H]2O[C@H](COP(=O)([O-])OP(=O)([O-])OC[C@H]3O[C@@H](N4C=NC5=C4N=CN=C5N)[C@H](OP(=O)([O-])[O-])[C@@H]3O)[C@@H](O)[C@H]2O)=C1>>O=C=O.NC(=O)C1=CN([C@@H]2O[C@H](COP(=O)([O-])OP(=O)([O-])OC[C@H]3O[C@@H](N4C=NC5=C4N=CN=C5N)[C@H](OP(=O)([O-])[O-])[C@@H]3O)[C@@H](O)[C@H]2O)C=CC1
Status: approved, chemically balanced.
Gene Ontology function: GO:0047899 formate dehydrogenase (NADP+) activity
Cross-references: MetaCyc FORMATE-DEHYDROGENASE-NADP%2b-RXN; KEGG R00134

Enzymes curated in Swiss-Prot (2 proteins, 1 organisms):
- Neomoorella thermoacetica (Clostridium thermoaceticum): fdhB, NADP(+)-dependent formate dehydrogenase subunit beta (P77907; physiological direction right-to-left; experimental; PMID:1132514, PMID:4147651, PMID:4154039, PMID:6311213, PMID:6822536); fdhA, NADP(+)-dependent formate dehydrogenase subunit alpha (P77908; physiological direction right-to-left; experimental; PMID:1132514, PMID:4147651, PMID:4154039, PMID:6311213, PMID:6822536)

Literature: PMID:4154039, PMID:6822536
